Arsenites
Homo sapiens, Comparative Toxicogenomics Database, MeSH D018053

Arsenites affects the expression of mRNA:
- MT1B, MT1E, MT1G, MT1X, MT2A (PMID 19411561)

Arsenites analog binds to protein:
- PRDX1 (PMID 19874836)

Interactions in context:
- AS3MT protein results in increased methylation of and results in increased susceptibility to Arsenites (PMID 26577531)

Effects on cell and tissue processes:
- Arsenites results in increased activation of cysteine-type endopeptidase activity involved in apoptotic process, in Cerebral Cortex, Neural Stem Cells, Cells, Cultured (PMID 25841707)
- Arsenites results in increased activation of cysteine-type endopeptidase activity involved in apoptotic process, in Embryo, Mammalian, Neural Stem Cells, Cell Line (PMID 25841707)
